Drug: Cetuximab (USAN/INN)
KEGG drug D03455
Also called: Cetuximab (genetical recombination) (JAN); Erbitux (TN)

Properties
- Type: Peptide Monoclonal antibody
- Sequence: (Heavy chain) QVQLKQSGPG LVQPSQSLSI TCTVSGFSLT NYGVHWVRQS PGKGLEWLGV IWSGGNTDYN TPFTSRLSIN KDNSKSQVFF KMNSLQSNDT AIYYCARALT YYDYEFAYWG QGTLVTVSAA STKGPSVFPL APSSKSTSGG TAALGCLVKDYFPEPVTVSW NSGALTSGVH TFPAVLQSSG LYSLSSVVTV PSSSLGTQTY ICNVNHKPSN TKVDKRVEPK SCDKTHTCPP CPAPELLGGP SVFLFPPKPK DTLMISRTPE VTCVVVDVSH EDPEVKFNWY VDGVEVHNAK TKPREEQYNS TYRVVSVLTV LHQDWLNGKE YKCKVSNKAL PAPIEKTISK AKGQPREPQV YTLPPSREEM TKNQVSLTCL VKGFYPSDIA VEWESNGQPE NNYKTTPPVL DSDGSFFLYS KLTVDKSRWQ QGNVFSCSVM HEALHNHYTQ KSLSLSPGK (Light chain) DILLTQSPVI LSVSPGERVS FSCRASQSIG TNIHWYQQRT NGSPRLLIKY ASESISGIPS RFSGSGSGTD FTLSINSVES EDIADYYCQQ NNNWPTTFGA GTKLELKRTV AAPSVFIFPP SDEQLKSGTA SVVCLLNNFY PREAKVQWKV DNALQSGNSQ ESVTEQDSKD STYSLSSTLT LSKADYEKHK VYACEVTHQG LSSPVTKSFN RGEC (Disulfide bridge: H22-H95, H146-H202, H222-L214, H228-H'228, H231-H'231, H263-H323, H369-H427, H'22-H'95, H'146-H'202, H'222-L'214, H'263-H'323, H'369-H'427, L23-L88, L134-L194, L'23-L'88, L'134-L'194)

Efficacy
- Antineoplastic, Anti-epidermal growth factor receptor antibody

Diseases
- Squamous cell carcinoma of the head and neck
- Colorectal cancer (K-Ras wild type, EGFR-expressing)
- Colorectal cancer (BRAF mutation positive)

Targets
- EGFR

Pathways of the targets
- MAPK signaling pathway (hsa04010)
- ErbB signaling pathway (hsa04012)
- Pathways in cancer (hsa05200)

Networks
- Colorectal cancer (nt06260)

Class
- Antineoplastic
- DG01918  Tyrosine kinase inhibitor
- DG01917  Receptor tyrosine kinase inhibitor
- DG03162  EGFR inhibitor

Classification
- Anatomical Therapeutic Chemical (ATC) classification > L ANTINEOPLASTIC AND IMMUNOMODULATING AGENTS > L01 ANTINEOPLASTIC AGENTS > L01F MONOCLONAL ANTIBODIES AND ANTIBODY DRUG CONJUGATES > L01FE EGFR (Epidermal Growth Factor Receptor) inhibitors > L01FE01 Cetuximab
- USP drug classification > Antineoplastics > Monoclonal Antibody/Antibody-Drug Conjugate > Anti-EGFR Antibodies > Cetuximab
- Therapeutic category of drugs in Japan > 4  Agents affecting cellular function > 42  Antineoplastics > 429  Miscellaneous > 4291  Other Antitumors
- Drug groups > Antineoplastic > DG01918  Tyrosine kinase inhibitor > DG01917  Receptor tyrosine kinase inhibitor > DG03162  EGFR inhibitor
- Target-based classification of drugs > Protein kinases > Receptor tyrosine kinases (RTK) > EGFR family > EGFR
- New drug approvals in the USA [br08319.html] > New molecular entities and new therapeutic biological products
- New drug approvals in Europe [br08329.html] > European public assessment reports (EPAR) authorised medicine
- New drug approvals in Japan [br08318.html] > Drugs with new active ingredients
- New drug approvals in the USA, Europe and Japan [br08328.html] > Approval dates by FDA, EMA and PMDA
- Pharmacogenomic biomarkers [br08341.html] > Somatic variations in targeted cancer therapies

Comment
- Therapeutic category: 4291
- ATC code: L01FE01
- Product: D03455<JP/US>

Cross-references
- CAS: 205923-56-4
- PubChem: 17397595
- J-GLOBAL: J2.240.829A
